Numerous cancer cell lines
Organism: Homo sapiens
Source: UniProt tissue, tissue

Members (3):
DYNAP, HIF3A, SRPX2